# (R)-(homo)3-citrate hydro-lyase
KEGG reaction R10395

Equation:
(R)-(Homo)3-citrate <=> cis-(Homo)3-aconitate + H2O

Compounds:
- H2O (C00001, H2O)
- (R)-(Homo)3-citrate (C16598, C9H14O7)
- cis-(Homo)3-aconitate (C20582, C9H12O6)

Substrate-product pairs:
- (R)-(Homo)3-citrate / cis-(Homo)3-aconitate (RC00498)

Pathways:
- Methane metabolism (map00680)
- Metabolic pathways (map01100)
- Microbial metabolism in diverse environments (map01120)
- 2-Oxocarboxylic acid metabolism (map01210)

Modules:
- 2-Oxocarboxylic acid chain extension, 2-oxoglutarate => 2-oxoadipate => 2-oxopimelate => 2-oxosuberate (M00608)

Enzymes:
- methanogen homoaconitase (EC 4.2.1.114)

Orthologs:
- methanogen homoaconitase large subunit (aksD, K16792)
- methanogen homoaconitase small subunit (aksE, K16793)

Comment:
- first step of two-step reaction (see R10394, R10395+R10396)
